Source: MiMeDB, the Microbial Metabolites Database

## Reactions (main precursor => main product)
UDP-N-acetyl-alpha-D-muramoyl-L-alanyl-gamma-D-glutamyl-L-lysyl-D-alanyl-D-alanine => UDP-N-acetyl-alpha-D-muramoyl-L-alanyl-gamma-D-glutamyl-N(6)-(L-alanyl)-L-lysyl-D-alanyl-D-alanine; enzyme: UDP-N-acetylmuramoylpentapeptide-lysine N(6)-alanyltransferase; found in 1 microbe; source RHEA

Reaction type: Addition of alanine